copper homeostasis protein
KEGG ortholog K06201
Symbol: cutC

Functional classification:
  KEGG Orthology (KO) > Not Included in Pathway or Brite > Unclassified: signaling and cellular processes > Others

Genes in model organisms:
  Homo sapiens (human): CUTC
  Mus musculus (house mouse): Cutc
  Drosophila melanogaster (fruit fly): CG6136
  Caenorhabditis elegans (nematode): cutc-1
  Escherichia coli K-12 MG1655: cutC
  Rattus norvegicus (rat): Cutc
  Danio rerio (zebrafish): cutc

Cross-references:
  COG: COG3142

References:
  Li J et al. Identification and characterization of a novel Cut family cDNA that encodes human copper transporter protein CutC. Biochem Biophys Res Commun 337:179-83 (2005) doi:10.1016/j.bbrc.2005.09.029
  Gupta SD et al. Identification of cutC and cutF (nlpE) genes involved in copper tolerance in Escherichia coli. J Bacteriol 177:4207-15 (1995) PMID:7635807
